A lipid-related gene of Arabidopsis thaliana (LIPID MAPS Proteome Database).

Summary: encodes allene oxide cyclase. One of four genes in Arabidopsis that encode this enzyme, which catalyzes an essential step in jasmonic acid biosynthesis. Gene expression is induced during senescence, a process that involves jasmonic acid signalling pathway.
GO function: isomerase activity (IEA)
GO component: chloroplast (IEA)
Domains: Allene oxide cyclase

Name of this entry: AOC1, allene oxide cyclase 1 (Arabidopsis thaliana).